# LBR (Delta(14)-sterol reductase LBR, Q14739), Homo sapiens

Lipid metabolism enzyme curated in SwissLipids (SLP:000001239). Curated reactions: 3.

- 5alpha-cholest-8,14-dien-3beta-ol + NADPH + H+ => NADP+ + 5alpha-cholest-8-en-3beta-ol [RHEA:46457]
- 4,4-dimethyl-5alpha-cholesta-8,14,24-trien-3beta-ol + NADPH + H(+) => 4,4-dimethyl-5alpha-cholesta-8,24-dien-3beta-ol + NADP(+) [RHEA:18563]
- NADPH + 4,4-dimethyl-8,14-cholestadien-3beta-ol + H+ => NADP+ + 4,4-dimethyl-5alpha-cholest-8-en-3beta-ol [RHEA:46813]